INO80B: pathway-derived functional interactions
Reactome functional interaction network. Organism: Homo sapiens.

INO80B acts on [activation] CETN2, COPS2, COPS3, COPS4, COPS5, COPS6, COPS7A, COPS7B, COPS8, CUL4A, CUL4B, DDB1, DDB2, GPS1, RAD23B, RBX1, XPC.
INO80B is acted on by [expression control, same complex] YY1.
INO80B is acted on by [expression control] BCLAF1, ELF1.
INO80B is functionally linked, without direction, to [same complex, shared input] UCHL5.
INO80B is functionally linked, without direction, to [same complex] ACTB, ACTL6A, ACTR5, ACTR8, INO80, INO80C, INO80D, INO80E, MCRS1, NFRKB, RUVBL1, TFPT.